Organism: Escherichia coli K-12 MG1655
Source: EcoCyc 27.1

Reaction steps:
1. H+ + L-arginine => CO2 + agmatine (EC 4.1.1.19; location: periplasmic space (sensu Gram-negative Bacteria), cytosol)
   enzyme: arginine decarboxylase, degradative, encoded by adiA (b4117); cofactors: pyridoxal 5'-phosphate; inhibited by L-ornithine (competitive), spermidine (competitive), a ureido compound (competitive), L-lysine (competitive), a guanido compound (competitive); Km L-canavanine 1200 µM, L-arginine 650 µM; evidence: experimental, PMID 4870599. Note: In [PMID 4870599], the enzyme was purified from E. coli B.  2-norpyridoxal-P, omega-methylpyridoxal-P, and 6-methylpyridoxal-P can partially substitute for PLP [PMID 4870599].
   enzyme: arginine decarboxylase, encoded by speA (b2938); cofactors: pyridoxal 5'-phosphate, Mg2+; inhibited by 30S ribosomal subunit protein S20, 50S ribosomal subunit protein L34, α -allenylagmatine, α-monofluoromethylagmatine, α-monofluoromethylarginine, spermidine, α-difluoromethylarginine, putrescine (competitive), α -ethynylagmatine, (E)-α-monofluoromethyldehydroarginine; Km L-arginine 30 µM; evidence: experimental, PMID 4571773, 5330264, 8088419, 7539334, 19603287, 32155745. Note: The enzyme described in [PMID 4571773] was purified from an E. coli strain called UW 44. The enzyme described in [PMID 3297044] was purified from E. coli W.  Putrescine is a competitive inhibitor with respect to both Mg2+ and arginine [PMID 4571773].
2. H2O + agmatine => urea + putrescine (EC 3.5.3.11)
   enzyme: agmatinase, encoded by speB (b2937); cofactors: Mn2+; inhibited by Co2+, guanidinium (competitive), Ni2+, L-ornithine (noncompetitive), EGTA, putrescine (competitive), L-arginine (competitive), EDTA; Km agmatine 250 µM, agmatine 1500 µM, agmatine 1100 µM, agmatine 1200 µM; kcat agmatine 131 /s, agmatine 120 /s, agmatine 140 /s; evidence: experimental, PMID 3081491, 5330264, 10329468, 10527864, 15369817, 32057730, 33946272. Note: A new continuous ITC assay for agmatinase activity was developed and yields comparable kinetic values to the colorimetric assay (reported below) [PMID 32057730].

Genes (3): adiA, speA, speB

The pathway described above is: L-arginine degradation III (arginine decarboxylase/agmatinase pathway)

Identifier: PWY0-823
Pathway class: Arginine Degradation
Part of: superpathway of L-arginine, putrescine, and 4-aminobutanoate degradation
Linked pathways: putrescine -> putrescine degradation II -> putrescine degradation I
Evidence: experimental

Summary:
This arginine catabolic pathway has been discovered in Escherichia coli by Shaibe et al. [PMID 3897201]. The pathway is essentially identical to an anabolic pathway that is used by many bacteria for the biosynthesis of putrescine (see putrescine biosynthesis I [PMID 4908781]. Even though the main catabolic arginine pathway of Escherichia coli is the succinyltransferase pathway (L-arginine degradation II (AST pathway)), this pathway provides an alternative route, and is used under certain growth conditions. Interestingly, unlike Escherichia coli, wild-type E. coli strains are unable to use L-arginine as a carbon source, even though they can use it as a nitrogen source [PMID 3534538]. 

Escherichia coli has two forms of the enzyme arginine decarboxylase: a constitutive biosynthetic form, encoded by the speA gene, and an inducible catabolic form, encoded by the adiA gene. When the catabolic form is not expressed, the pathway operates only in an anabolic manner, catalyzing the biosynthesis of putrescine, which is used by the bacteria either directly or as a precursor for the biosynthesis of other polyamines (see superpathway of polyamine biosynthesis I). However, when the cells are grown in an arginine-rich medium, especially if the medium is acidic and conditions are semi-anaerobic, the catabolic arginine decarboxylase is expressed, and the pathway operates in a catabolic manner, feeding putrescine via 4-aminobutanoate and succinate into the TCA cycle I (prokaryotic) [PMID 3157043].
